oxidoreductase AflX
KEGG ortholog K24857
Symbol: AFLX

Reactions catalysed:
- Versicolorin B <=> Dihydrodemethylsterigmatocystin (R10480)
- Versicolorin A <=> 6-Demethylsterigmatocystin (R10481)

Pathways:
- Aflatoxin biosynthesis (map00254)
- Metabolic pathways (map01100)
- Biosynthesis of secondary metabolites (map01110)

Modules:
- Aflatoxin biosynthesis, malonyl-CoA => aflatoxin B1 (M00937)

References:
- Cary JW et al. The aflatoxin biosynthesis cluster gene, aflX, encodes an oxidoreductase involved in conversion of versicolorin A to demethylsterigmatocystin. Appl Environ Microbiol 72:1096-101 (2006) doi:10.1128/AEM.72.2.1096-1101.2006
